Reaction: dTDP-4-dehydro-beta-L-rhamnose <-> dTDP-4-oxo-2,6-dideoxy-L-mannose (SABIO-RK)
Pathways: Polyketide sugar unit biosynthesis
KEGG Reaction: R06445